MNXR195143: methionine gamma-lyase

Reaction: Trifluoromethanethiol (MNXM1133071) + 2-oxobutanoate (MNXM159) + NH4(+) (MNXM729302) = trifluoro-L-methionine (MNXM87943) + H2O (WATER)
Mass and charge balanced.
EC numbers: 4.4.1.11 (methionine gamma-lyase)

The same reaction in each source database:
- SABIO-RK 15756: H2O + Trifluoromethionine = NH3 + 2-Oxobutyrate + Trifluoromethanethiol
